# BRCA1-core RNA polymerase II complex

Organism: Homo sapiens
Source: CORUM
Purification: affinity chromatography technology
Reference: PMID 10725406

The transcriptional coactivator BRCA1 interacts directly with the core Pol II complex in vitro.

Subunits (13):
- POLR2E (RNA polymerase II, I and III subunit E): DNA-directed RNA polymerases I, II, and III subunit RPABC1
- POLR2C (RNA polymerase II subunit C): DNA-directed RNA polymerase II subunit RPB3
- BRCA1 (BRCA1 DNA repair associated): Breast cancer type 1 susceptibility protein
- POLR2K (RNA polymerase II, I and III subunit K): DNA-directed RNA polymerases I, II, and III subunit RPABC4
- POLR2G (RNA polymerase II subunit G): DNA-directed RNA polymerase II subunit RPB7
- POLR2J (RNA polymerase II subunit J): DNA-directed RNA polymerase II subunit RPB11-a
- POLR2H (RNA polymerase II, I and III subunit H): DNA-directed RNA polymerases I, II, and III subunit RPABC3
- POLR2L (RNA polymerase II, I and III subunit L): DNA-directed RNA polymerases I, II, and III subunit RPABC5
- POLR2I (RNA polymerase II subunit I): DNA-directed RNA polymerase II subunit RPB9
- POLR2B (RNA polymerase II subunit B): DNA-directed RNA polymerase II subunit RPB2
- POLR2D (RNA polymerase II subunit D): DNA-directed RNA polymerase II subunit RPB4
- POLR2F (RNA polymerase II, I and III subunit F): DNA-directed RNA polymerases I, II, and III subunit RPABC2
- POLR2A (RNA polymerase II subunit A): DNA-directed RNA polymerase II subunit RPB1

Functions: DNA binding; nucleus; DNA-templated transcription
